YRO2 (SGD:S000000258)
GO-CAM causal activity model. Organism: Saccharomyces cerevisiae S288C.

Annotated activities:
- YRO2 has no recorded molecular function [no data found: GO_REF:0000015]
- YRO2 has no recorded biological process [no data found: GO_REF:0000015]
Other statements:
- YRO2 (located in cellular bud) [high throughput direct assay: PMID 14562095]
- YRO2 (located in endoplasmic reticulum) [high throughput direct assay: PMID 26928762]
- YRO2 (located in mitochondrion) [high throughput direct assay: PMID 16823961]
- YRO2 (located in plasma membrane) [direct assay: PMID 25503505]